superoxide radicals degradation (MetaCyc pathway; reactions matched in BKMS-react)

1. 2 superoxide + 2 H+ = O2 + H2O2
   enzyme: superoxide dismutase (EC 1.15.1.1) [Homo sapiens CYGB, SOD1, SOD3, SOD2; Mus musculus Cygb, Sod1, Sod3, Sod2; Saccharomyces cerevisiae S288C SOD1, SOD2; Escherichia coli K-12 sodC, sodB, sodA; Arabidopsis thaliana CSD1, CSD2, CSD3, FSD1, FSD2, FSD3, MSD1, MSD2; Bacillus subtilis subsp. subtilis str. 168 sodF, sodA]; nitrite reductase (NO-forming) (EC 1.7.2.1)
   note: natural substrates
   ids: KEGG R00275; MetaCyc SUPEROX-DISMUT-RXN; BRENDA BR40380
2. 2 H2O2 = O2 + 2 H2O
   enzyme: no enzyme assigned; chloride peroxidase (EC 1.11.1.10); catalase-peroxidase (EC 1.11.1.21) [Escherichia coli K-12 katG]; catalase (EC 1.11.1.6) [Homo sapiens CAT; Mus musculus Cat; Saccharomyces cerevisiae S288C CTA1, CTT1; Escherichia coli K-12 katE; Arabidopsis thaliana CAT1, CAT2, CAT3; Bacillus subtilis subsp. subtilis str. 168 katA, katE, katX, ydbD]; tyrosinase (EC 1.14.18.1) [Homo sapiens TYR; Mus musculus Tyr]
   note: natural substrates
   ids: KEGG R00009; MetaCyc CATAL-RXN,TRANS-RXN0-474; SABIO-RK 373; BRENDA BR40494
Gene names in square brackets are Swiss-Prot proteins with that EC number.